Organism: Homo sapiens

Receptors in cell-cell communication lists:
FZD6+LRP6: listed by CellCall (via LIANA), CellChatDB (via LIANA), CellChatDB v2, Cellinker (via LIANA), ICELLNET v2, LIANA consensus, OmniPath ligrecextra; WNT signalling; secreted signaling; KEGG: hsa04310; Wnt pathway; PMID 23209147, 30594556
FZD7+LRP6: listed by CellCall (via LIANA), CellChatDB (via LIANA), CellChatDB v2, Cellinker (via LIANA), ICELLNET v2, LIANA consensus, OmniPath ligrecextra; WNT signalling; secreted signaling; KEGG: hsa04310; Wnt pathway; PMID 23209147, 29979633
FZD1+LRP6: listed by CellCall (via LIANA), CellChatDB (via LIANA), CellChatDB v2, Cellinker (via LIANA), LIANA consensus, OmniPath ligrecextra; WNT signalling; secreted signaling; KEGG: hsa04310; PMID 23209147
FZD10+LRP6: listed by CellCall (via LIANA), CellChatDB (via LIANA), CellChatDB v2, Cellinker (via LIANA), LIANA consensus, OmniPath ligrecextra; WNT signalling; secreted signaling; KEGG: hsa04310; PMID 23209147
FZD2+LRP6: listed by CellCall (via LIANA), CellChatDB (via LIANA), CellChatDB v2, Cellinker (via LIANA), LIANA consensus, OmniPath ligrecextra; WNT signalling; secreted signaling; KEGG: hsa04310; PMID 23209147
FZD3+LRP6: listed by CellCall (via LIANA), CellChatDB (via LIANA), CellChatDB v2, Cellinker (via LIANA), LIANA consensus, OmniPath ligrecextra; WNT signalling; secreted signaling; KEGG: hsa04310; PMID 23209147
FZD4+LRP6: listed by CellCall (via LIANA), CellChatDB (via LIANA), CellChatDB v2, Cellinker (via LIANA), LIANA consensus, OmniPath ligrecextra; WNT signalling; secreted signaling; KEGG: hsa04310; PMID 23209147
FZD5+LRP6: listed by CellCall (via LIANA), CellChatDB (via LIANA), CellChatDB v2, Cellinker (via LIANA), LIANA consensus, OmniPath ligrecextra; WNT signalling; secreted signaling; KEGG: hsa04310; PMID 23209147
FZD6+LRP5: listed by CellCall (via LIANA), CellChatDB (via LIANA), CellChatDB v2, ICELLNET v2, LIANA consensus, OmniPath ligrecextra; WNT signalling; secreted signaling; KEGG: hsa04310; Wnt pathway; PMID 23209147, 30594556
FZD7+LRP5: listed by CellCall (via LIANA), CellChatDB (via LIANA), CellChatDB v2, ICELLNET v2, LIANA consensus, OmniPath ligrecextra; WNT signalling; secreted signaling; KEGG: hsa04310; Wnt pathway; PMID 23209147, 29979633
FZD8+LRP6: listed by CellCall (via LIANA), CellChatDB (via LIANA), CellChatDB v2, Cellinker (via LIANA), LIANA consensus, OmniPath ligrecextra; WNT signalling; secreted signaling; KEGG: hsa04310; PMID 23209147
FZD9+LRP6: listed by CellCall (via LIANA), CellChatDB (via LIANA), CellChatDB v2, Cellinker (via LIANA), LIANA consensus, OmniPath ligrecextra; WNT signalling; secreted signaling; KEGG: hsa04310; PMID 23209147
FZD1+LRP5: listed by CellCall (via LIANA), CellChatDB (via LIANA), CellChatDB v2, LIANA consensus, OmniPath ligrecextra; WNT signalling; secreted signaling; KEGG: hsa04310; PMID 23209147
FZD10+LRP5: listed by CellCall (via LIANA), CellChatDB (via LIANA), CellChatDB v2, LIANA consensus, OmniPath ligrecextra; WNT signalling; secreted signaling; KEGG: hsa04310; PMID 23209147
FZD2+LRP5: listed by CellCall (via LIANA), CellChatDB (via LIANA), CellChatDB v2, LIANA consensus, OmniPath ligrecextra; WNT signalling; secreted signaling; KEGG: hsa04310; PMID 23209147
FZD3+LRP5: listed by CellCall (via LIANA), CellChatDB (via LIANA), CellChatDB v2, LIANA consensus, OmniPath ligrecextra; WNT signalling; secreted signaling; KEGG: hsa04310; PMID 23209147
FZD4+LRP5: listed by CellCall (via LIANA), CellChatDB (via LIANA), CellChatDB v2, LIANA consensus, OmniPath ligrecextra; WNT signalling; secreted signaling; KEGG: hsa04310; PMID 23209147
FZD5+LRP5: listed by CellCall (via LIANA), CellChatDB (via LIANA), CellChatDB v2, LIANA consensus, OmniPath ligrecextra; WNT signalling; secreted signaling; KEGG: hsa04310; PMID 23209147
FZD8+LRP5: listed by CellCall (via LIANA), CellChatDB (via LIANA), CellChatDB v2, LIANA consensus, OmniPath ligrecextra; WNT signalling; secreted signaling; KEGG: hsa04310; PMID 23209147
FZD9+LRP5: listed by CellCall (via LIANA), CellChatDB (via LIANA), CellChatDB v2, LIANA consensus, OmniPath ligrecextra; WNT signalling; secreted signaling; KEGG: hsa04310; PMID 23209147
LRP5 (Low-density lipoprotein receptor-related protein 5): listed by CellCall (via LIANA), Cellinker (via LIANA), ConnectomeDB2025, NicheNet v1, NicheNet v2; inferred from the human pair; predicted; PMID 25802278
LRP6 (Low-density lipoprotein receptor-related protein 6): listed by CellCall (via LIANA), Cellinker (via LIANA), ConnectomeDB2025, NicheNet v1, NicheNet v2; predicted; PMID 20713706, 30594556
FZD7 (Frizzled-7): listed by CellCall (via LIANA), ConnectomeDB2025, NicheNet v2, connectomeDB2020; secreted ligand; PMID 29979633
FZD5 (Frizzled-5): listed by ConnectomeDB2025, NicheNet v1, NicheNet v2; inferred from the human pair; predicted; PMID 11092808
FZD1 (Frizzled-1): listed by NicheNet v1, NicheNet v2; predicted
FZD2 (Frizzled-2): listed by NicheNet v1, NicheNet v2; predicted
FZD3 (Frizzled-3): listed by NicheNet v1, NicheNet v2; predicted
FZD4 (Frizzled-4): listed by ConnectomeDB2025, NicheNet v2; PMID 27458145
FZD6 (Frizzled-6): listed by ConnectomeDB2025, NicheNet v2; PMID 24873871, 30594556, 33497493
FZD10 (Frizzled-10): listed by NicheNet v2
FZD8 (Frizzled-8): listed by NicheNet v2
FZD9 (Frizzled-9): listed by NicheNet v2

Ligand: WNT10B
Protein name: Protein Wnt-10b